Reaction: H2O + NADP+ + L-2-Aminoadipate 6-semialdehyde <-> H+ + NADPH + L-2-Aminoadipate (SABIO-RK)
Pathways: Biosynthesis of secondary metabolites; Lysine degradation; Metabolic pathways
KEGG Reaction: R03103
MetaNetX Reaction: MNXR148006
Rhea Reaction: 12305

Saccharomyces cerevisiae: L-aminoadipate-semialdehyde dehydrogenase (EC 1.2.1.31), LYS2 (P07702), LYS5 (P50113), LYS2 (P07702). Source: Lysine biosynthesis in Saccharomyces cerevisiae: mechanism of alpha-aminoadipate reductase (Lys2) involves posttranslational phosphopantetheinylation by Lys5 (PMID 10320345).
  - NADPH + H+ + L-2-Aminoadipate => NADP+ + L-2-Aminoadipate 6-semialdehyde + H2O; cofactor Coenzyme A; recombinant; pH 7.5, 37 °C; concentration(unknown compound) 3.5e-08 M, Km(NADPH) 0.00062 M, concentration(Coenzyme A) 0.0005 M, kcat 11.17 s^-1, concentration(unknown compound) 1.5e-08 M, concentration(L-2-Aminoadipate) 0.005 M